Pik3ca (MGI:MGI:1206581)
GO-CAM causal activity model. Organism: Mus musculus.

Annotated activities:
- Pik3ca has 1-phosphatidylinositol-3-kinase activity [PMID 14657280]
- Pik3ca has insulin receptor substrate binding; input Irs2 [PMID 12486171]
- Pik3ca has insulin receptor substrate binding; input Irs1 [PMID 12486171]
- Pik3ca acts causally upstream of or within glucose metabolic process [PMID 16625210]
- Pik3ca acts causally upstream of or within phosphatidylinositol 3-kinase/protein kinase B signal transduction (occurs in skeletal musculature) [PMID 16625210]
- Pik3ca acts causally upstream of or within regulation of gene expression [PMID 17475835]
- Pik3ca acts causally upstream of or within liver development [PMID 24691033]
- Pik3ca acts causally upstream of or within energy homeostasis [PMID 24691033]
- Pik3ca acts causally upstream of or within regulation of multicellular organism growth [PMID 16625210]
- Pik3ca acts causally upstream of or within phosphatidylinositol 3-kinase/protein kinase B signal transduction (occurs in adipose tissue) [PMID 16625210]
- Pik3ca acts causally upstream of or within negative regulation of fibroblast apoptotic process [PMID 15192701]
- Pik3ca acts causally upstream of or within positive regulation of protein kinase activity (input Akt1) [PMID 31915252]
- Pik3ca acts causally upstream of or within TORC2 signaling [PMID 31915252]
- Pik3ca acts causally upstream of or within negative regulation of neuron apoptotic process [PMID 12904469]
- Pik3ca acts causally upstream of or within regulation of cellular respiration [PMID 24691033]
- Pik3ca acts causally upstream of or within adipose tissue development [PMID 24691033]
- Pik3ca acts causally upstream of or within phosphatidylinositol 3-kinase/protein kinase B signal transduction (occurs in liver) [PMID 16625210]
- Pik3ca acts causally upstream of or within cellular response to glucose stimulus [PMID 24691033]
- Pik3ca acts causally upstream of or within regulation of protein phosphorylation [PMID 15192701]
- Pik3ca has protein binding; input Pik3r3 [PMID 7542745]
Other statements:
- Pik3ca (located in lamellipodium) [PMID 14657280]
- Pik3ca (part of phosphatidylinositol 3-kinase complex) [PMID 7542745]